A compound

## Properties
  Formula: C25H28O4
  Exact mass: 392.1988
  Mol weight: 392.49

## Classification
  Lipids > PK  Polyketides > PK12 Flavonoids > PK1208 Isoflavans
  Phytochemical compounds > Flavonoids > Isoflavonoids > Isoflavanes

The compound described above: Hispaglabridin A
KEGG compound C10425

## Cross-references
  CAS: 68978-03-0
  PubChem: 12610
  ChEBI: 5730
  LIPIDMAPS: LMPK12080013
  KNApSAcK: C00002534
  J-GLOBAL: J711.316A
